EC 6.3.2.34: coenzyme F420-1:gamma-L-glutamate ligase (BRENDA)
Reaction: GTP + coenzyme F420-1 + L-glutamate = GDP + phosphate + coenzyme gamma-F420-2
Class: Ligases > Forming carbon-nitrogen bonds > Acid—amino-acid ligases (peptide synthases)
Synonyms: CofE, CofE-AF, F420-0:gamma-glutamyl ligase, F420:gamma-glutamyl ligase, MJ0768
BRENDA pathways: factor 420 biosynthesis
KEGG pathways: Methane metabolism; Microbial metabolism in diverse environments
MetaCyc pathways: factor 420 polyglutamylation

Protein in Methanocaldococcus jannaschii: cofE (Q58178) [Li 2003]
Natural substrates and products in Methanocaldococcus jannaschii: L-glutamate + GTP + coenzyme gamma-F420-1 -> GDP + phosphate + coenzyme gamma-F420-2 (step in the biosynthesis of coenzyme F420) [Li 2003]
Substrates and products in Methanocaldococcus jannaschii: L-glutamate + dGTP + coenzyme F420-0 -> dGDP + phosphate + coenzyme F420-1 (maximum activity for coenzyme F420-2 formation is 25% of the maximum activity with GTP. Coenzyme F420-1 is coenzyme F420 with one glutamic acid residue (attached via its alpha-NH2 to F420-0), the second glutamate in bound via a gamma ligation) [Li 2003]; L-glutamate + dGTP + coenzyme gamma-F420-1 -> dGDP + phosphate + coenzyme gamma-F420-2 (maximum activity for coenzyme F420-2 formation is 25% of the maximum activity with GTP. Coenzyme F420-1 is coenzyme F420 with one glutamic acid residue (attached via its alpha-NH2 to F420-0), the second glutamate in bound via a gamma ligation) [Li 2003]; L-glutamate + GTP + coenzyme gamma-F420-1 -> GDP + phosphate + coenzyme gamma-F420-2 (coenzyme F420-1 is coenzyme F420 with one glutamic acid residue (attached via its alpha-NH2 to F420-0), the second glutamate in bound via a gamma ligation) [Li 2003]; L-glutamate + UTP + coenzyme gamma-F420-1 -> UDP + phosphate + coenzyme gamma-F420-2 (maximum activity for coenzyme F420-2 formation is 66% of the maximum activity with GTP. Coenzyme F420-1 is coenzyme F420 with one glutamic acid residue (attached via its alpha-NH2 to F420-0), the second glutamate in bound via a gamma ligation) [Li 2003]; CofE incubated with 10 mM beta-glutamate, D-glutamate, gamma-glutamylglutamate, DL-2-amino-3-phosphonopropionic acid, 2-carboxyethylphosphonic acid, or L-R-aminoadipic acid produces no F420-2 or other F420 analogues. CofE cannot use F420-2 as substrate to add more glutamate residues [Li 2003]
Metals and ions in Methanocaldococcus jannaschii: Co2+ (divalent cation requirement, maximum CofE activity is observed with the addition of 10 mM MnCl2. Reactions containing 10 mM either MgCl2 or CoCl2 produce 40% of the F420-2 of that is produced with MnCl2) [Li 2003]; K+ (CofE absolutely requires a monovalent cation for activity, the greatest extent of activation is achieved by K+, with maximum stimulation occurring at 0.2 M KCl, NH4+ stimulates activity to a lesser extent, extent, whereas Na+ and Li+ have no effect on CofE activity. A mixture of Mn2+, Mg2+, and K+ is the most effective) [Li 2003]; Mg2+ (divalent cation requirement, maximum CofE activity is observed with the addition of 10 mM MnCl2. Reactions containing 10 mM either MgCl2 or CoCl2 produce 40% of the F420-2 of that is produced with MnCl2. The combination of 5 mM MgCl2 and 2-5 mM of MnCl2 supports the highest activity) [Li 2003]; Mn2+ (divalent cation requirement, maximum CofE activity is observed with the addition of 10 mM MnCl2. Reactions containing 10 mM either MgCl2 or CoCl2 produce 40% of the F420-2 of that is produced with MnCl2. The combination of 5 mM MgCl2 and 2-5 mM of MnCl2 supports the highest activity) [Li 2003]; NH4+ (CofE absolutely requires a monovalent cation for activity, the greatest extent of activation is achieved by K+, NH4+ stimulates activity to a lesser extent, whereas Na+ and Li+ have no effect on CofE activity. A mixture of Mn2+, Mg2+, and K+ is the most effective) [Li 2003]
Activators (+) in Methanocaldococcus jannaschii: no change of CofE activity is observed when the enzyme is assayed with the addition of 10 mM dithiothreitol to the reaction mixture [Li 2003]
Inhibitors (-) in Methanocaldococcus jannaschii: beta,gamma-CH2-GTP (5 mM, 56% inhibition) [Li 2003]; Ca2+ (10 mM) [Li 2003]; Cs2+ (in the presence of either Rb+ or Cs+ at 0.2 M concentration no gamma-F420-2 is formed) [Li 2003]; GDP (5 mM, 67% inhibition) [Li 2003]; no significant inhibition when CofE is incubated with the following compound (10 mM): L-aspartate, L-glutamine, L-homocysteic acid, or DL-amino-4-phosphono-butyric acid [Li 2003]; Ni2+ (in the presence of NiCl2 no gamma-F420-2 is formed) [Li 2003]; Rb+ (in the presence of either Rb+ or Cs+ at 0.2 M concentration no gamma-F420-2 is formed) [Li 2003]; Zn2+ (10 mM) [Li 2003]
KM in Methanocaldococcus jannaschii: 0.00021 mM for coenzyme gamma-F420-1 (pH 8.5, 50°C) [Li 2003]
Subunits in Methanocaldococcus jannaschii: homodimer (2 * 27150, calculated from sequence) [Li 2003]
Molecular weight in Methanocaldococcus jannaschii: 27150 Da (2 * 27150, calculated from sequence) [Li 2003]; 52100 Da (gel filtration) [Li 2003]
pH optimum in Methanocaldococcus jannaschii: 8.5 (with 50 mM CHES/Na+ buffer) [Li 2003]
Temperature optimum in Methanocaldococcus jannaschii: 60 °C [Li 2003]
Temperature range in Methanocaldococcus jannaschii: 35-80 °C (35°C: about 30% of maximal activity, 80°C: about 55% of maximal activity) [Li 2003]
Thermal stability in Methanocaldococcus jannaschii: 80 °C (15 min, 30% loss of activity) [Li 2003]
Cloning in Methanocaldococcus jannaschii: expressed in Escherichia coli [Li 2003]
Purification in Methanocaldococcus jannaschii: recombinant enzyme [Li 2003]
Names used in Methanocaldococcus jannaschii: CofE [Li 2003]; F420-0:gamma-glutamyl ligase [Li 2003]; MJ0768 [Li 2003]

Protein in Mycobacterium tuberculosis: fbiB (P9WP79) (fbiB (P9WP79): cf. EC 1.3.8.17, EC 6.3.2.31) [Bashiri 2016]; fbiB (P9WP79) (cf. EC 6.3.2.31) [Purwantini 2018a]; fbiB (P9WP79) [Purwantini 2018b]
Natural substrates and products in Mycobacterium tuberculosis: GTP + coenzyme F420-0 + L-glutamate -> GDP + phosphate + coenzyme F420-1 (reduced coenzyme F420 (F420H2) is the true substrate of F420-0-gamma-glutamyl ligase for the attachment of more than two glutamate residues to the coenzyme) [Purwantini 2018b]
Substrates and products in Mycobacterium tuberculosis: GTP + coenzyme F420-1 + L-glutamate -> GDP + phosphate + coenzyme gamma-F420-2 [Bashiri 2016]; full-length FbiB adds multiple L-glutamate residues to F420-0 in vitro to produce F420-5, i.e. 5 L-glutamate residues in the poly-gamma-glutamate tail after 24 h, reactions of EC 6.3.2.31 and 6.3.2.34. Communication between the two domains of the protein is critical for full gamma-glutamyl ligase activity. No observed activity for dGTP, ATP, and dATP nucleotides [Bashiri 2016]; F420H2 is the preferred substrate for the extension of glutamate chains of F420 by FbiB [Purwantini 2018a]; GTP + coenzyme F420-1 + L-glutamate -> GDP + phosphate + coenzyme gamma-F420-2 (reduced coenzyme F420 (F420H2) is the true substrate of F420-0-gamma-glutamyl ligase for the attachment of more than two glutamate residues to the coenzyme) [Purwantini 2018b]
Metals and ions in Mycobacterium tuberculosis: Mn2+ (highest activity in presence of both Na+ and Mn2+, assay in presence of 100 mM NaCl, 5 mM MnCl2) [Bashiri 2016]; Na+ (highest activity in presence of both Na+ and Mn2+, assay in presence of 100 mM NaCl, 5 mM MnCl2) [Bashiri 2016]
Function in Mycobacterium tuberculosis: physiological function (FbiB produces cofactor F420 with predominantly 5-7 L-glutamate residues in the poly-gamma-glutamate tail, reactions of EC 6.3.2.31 and 6.3.2.34. The N-terminal domain of FbiB is homologous to CofE with an annotated gamma-glutamyl ligase activity, whereas the C-terminal domain has sequence similarity to an FMN-dependent family of nitroreductase enzymes. Communication between the two domains is critical for full gamma-glutamyl ligase activity) [Bashiri 2016]; physiological function (in vitro, MtbFbiB synthesizes side chains containing up to seven glutamate residues if cofactor F420 is presented to the enzyme in a two-electron reduced state (F420H2). The polyglutamylation process requires the assistance of F420-dependent glucose-6-phosphate dehydrogenase (Fgd) which reduces F420 to F420H2. Starting with F420-0H2, the amino-terminal domain of FbiB may build F420-2H2, which is then transferred to the carboxy-terminal domain for further glutamylation. F420-2H2 modifies the carboxy-terminal domain structurally to accommodate longer glutamyl chains) [Purwantini 2018a]
pH optimum in Mycobacterium tuberculosis: 8.5 [Bashiri 2016]; 8.5 (assay at) [Purwantini 2018b]
Temperature optimum in Mycobacterium tuberculosis: 37 °C (assay at) [Bashiri 2016, Purwantini 2018b]
Crystal structure in Mycobacterium tuberculosis: crystal structures of the C-terminal domain of FbiB in apo-, F420-0-, and FMN-bound states [Bashiri 2016]; structures of the C-terminal domain of FbiB in apo-, F420-0-, and FMN-bound states, displaying distinct sites for F420-0 and FMN ligands that partially overlap [Bashiri 2016]
Cloning in Mycobacterium tuberculosis: expression in Escherichia coli and in Mycobacterium smegmatis [Bashiri 2016]; expression in Escherichia coli [Purwantini 2018b]
Names used in Mycobacterium tuberculosis: FbiB [Bashiri 2016, Purwantini 2018b]

Protein in Archaeoglobus fulgidus DSM 4304: cofE (O28028) [Nocek 2007]
Natural substrates and products in Archaeoglobus fulgidus DSM 4304: L-glutamate + GTP + coenzyme F420-1 -> GDP + phosphate + coenzyme gamma-F420-2 (the enzyme protein catalyzes two distinct and independent reactions, firstly attaching a glutamte via its alpha-NH2 to F420-0 (cf. coenzyme F420-0:glutamyl ligase). The second reaction is a gamma ligation, taking place when a certain amount of monoglutamylated F420-1 has accumulated) [Nocek 2007]
Metals and ions in Archaeoglobus fulgidus DSM 4304: Mn2+ (there are two Mn2+-binding sites per monomer within close proximity of the GDP alpha and beta-phosphate groups) [Nocek 2007]
pH optimum in Archaeoglobus fulgidus DSM 4304: 8.5 (assay at) [Nocek 2007]
Temperature optimum in Archaeoglobus fulgidus DSM 4304: 50 °C (assay at) [Nocek 2007]
Crystal structure in Archaeoglobus fulgidus DSM 4304: crystal structure of the enzyme from Archaeoglobus fulgidus and its complex with GDP at 2.5 A and 1.35 A resolution, respectively. CofE-AF crystallization is performed by the sitting-drop and hanging-drop methods using vapor diffusion at 18°C [Nocek 2007]
Names used in Archaeoglobus fulgidus DSM 4304: CofE-AF [Nocek 2007]; F420:gamma-glutamyl ligase (family of non-ribosomal peptide synthases) [Nocek 2007]

Protein in Mycobacterium tuberculosis ATCC 25618: fbiB (P9WP79) [Bashiri 2016, Purwantini 2018b]; fbiB (P9WP79) (cf. EC 6.3.2.31) [Purwantini 2018a]
Natural substrates and products in Mycobacterium tuberculosis ATCC 25618: GTP + coenzyme F420-0 + L-glutamate -> GDP + phosphate + coenzyme F420-1 (reduced coenzyme F420 (F420H2) is the true substrate of F420-0-gamma-glutamyl ligase for the attachment of more than two glutamate residues to the coenzyme) [Purwantini 2018b]
Substrates and products in Mycobacterium tuberculosis ATCC 25618: GTP + coenzyme F420-1 + L-glutamate -> GDP + phosphate + coenzyme gamma-F420-2 [Bashiri 2016]; full-length FbiB adds multiple L-glutamate residues to F420-0 in vitro to produce F420-5, i.e. 5 L-glutamate residues in the poly-gamma-glutamate tail after 24 h, reactions of EC 6.3.2.31 and 6.3.2.34. Communication between the two domains of the protein is critical for full gamma-glutamyl ligase activity. No observed activity for dGTP, ATP, and dATP nucleotides [Bashiri 2016]; F420H2 is the preferred substrate for the extension of glutamate chains of F420 by FbiB [Purwantini 2018a]; GTP + coenzyme F420-1 + L-glutamate -> GDP + phosphate + coenzyme gamma-F420-2 (reduced coenzyme F420 (F420H2) is the true substrate of F420-0-gamma-glutamyl ligase for the attachment of more than two glutamate residues to the coenzyme) [Purwantini 2018b]

Protein in Mycobacterium tuberculosis variant bovis: fbiB (Q7TWV3) (cf. EC 1.3.8.17, EC 6.3.2.31) [Choi 2001]
Function in Mycobacterium tuberculosis variant bovis: physiological function (both genes fbiA and fbiB are essential for normal coenzyme F420-5,6 production. fbiA and fbiB constitute an operon. Very low levels of fbiB mRNA are produced by the fbiA mutant) [Choi 2001]
Names used in Mycobacterium tuberculosis variant bovis: bifunctional F420 biosynthesis protein FbiB [Choi 2001]; BQ2027_MB3290 [Choi 2001]; FbiB [Choi 2001]

Protein in Mycobacterium tuberculosis H37Rv: fbiB (P9WP79) (cf. EC 1.3.8.17, EC 6.3.2.31) [Bashiri 2016]
Substrates and products in Mycobacterium tuberculosis H37Rv: GTP + coenzyme F420-1 + L-glutamate -> GDP + phosphate + coenzyme gamma-F420-2 [Bashiri 2016]; full-length FbiB adds multiple L-glutamate residues to F420-0 in vitro to produce F420-5, i.e. 5 L-glutamate residues in the poly-gamma-glutamate tail after 24 h, reactions of EC 6.3.2.31 and 6.3.2.34. Communication between the two domains of the protein is critical for full gamma-glutamyl ligase activity. No observed activity for dGTP, ATP, and dATP nucleotides [Bashiri 2016]

Protein in Mycobacterium tuberculosis variant bovis ATCC BAA-935: fbiB (Q7TWV3) (cf. EC 1.3.8.17, EC 6.3.2.31) [Choi 2001]

References:
[Li 2003] Li, H.; Graupner, M.; Xu, H.; White, R.H. CofE catalyzes the addition of two glutamates to F420-0 in F420 coenzyme biosynthesis in Methanococcus jannaschii (2003), Biochemistry, 42, 9771-9778.
[Nocek 2007] Nocek, B.; Evdokimova, E.; Proudfoot, M.; Kudritska, M.; Grochowski, L.L.; White, R.H.; Savchenko, A.; Yakunin, A.F.; Edwards, A.; Joachimiak, A. Structure of an amide bond forming F(420):gamma-glutamyl ligase from Archaeoglobus fulgidus - a member of a new family of non-ribosomal peptide synthases (2007), J. Mol. Biol., 372, 456-469.
[Bashiri 2016] Bashiri, G.; Rehan, A.; Sreebhavan, S.; Baker, H.; Baker, E.; Squire, C. Elongation of the poly-gamma-glutamate tail of F420 requires both domains of the F420 gamma-glutamyl ligase (FbiB) of Mycobacterium tuberculosis (2016), J. Biol. Chem., 291, 6882-6894 .
[Choi 2001] Choi, K.; Bair, T.; Bae, Y.; Daniels, L. Use of transposon Tn5367 mutagenesis and a nitroimidazopyran-based selection system to demonstrate a requirement for fbiA and fbiB in coenzyme F420 biosynthesis by Mycobacterium bovis BCG (2001), J. Bacteriol., 183, 7058-7066 .
[Purwantini 2018a] Purwantini, E.; Loganathan, U.; Mukhopadhyay, B. Coenzyme F420-dependent glucose-6-phosphate dehydrogenase-coupled polyglutamylation of coenzyme F420 in mycobacteria (2018), J. Bacteriol., 200, e00375 .
[Purwantini 2018b] Purwantini, E.; Loganathan, U.; Mukhopadhyay, B. Coenzyme F420-dependent glucose-6-phosphate dehydrogenase-coupled polyglutamylation of coenzyme F420 in Mycobacteria (2018), J. Bacteriol., 200, e00375-18 .